Glycine biosynthesis in Streptococcus pyogenes serotype M12 (strain MGAS2096)

Class: Amino-acid biosynthesis

Sub-pathway: glycine from L-serine
Step 1 of 1: Serine hydroxymethyltransferase, gene glyA (MGAS2096_Spy0941), UniProt Q1JBR5, EC 2.1.2.1
  (6R)-5,10-methylene-5,6,7,8-tetrahydrofolate + glycine + H2O = (6S)-5,6,7,8-tetrahydrofolate + L-serine [RHEA:15481]
  Cofactors: pyridoxal 5'-phosphate
  Location: Cytoplasm
  Function: Catalyzes the reversible interconversion of serine and glycine with tetrahydrofolate (THF) serving as the one-carbon carrier. This reaction serves as the major source of one-carbon groups required for the biosynthesis of purines, thymidylate, methionine, and other important biomolecules. Also exhibits THF-independent aldolase activity toward beta-hydroxyamino acids, producing glycine and aldehydes, via a retro-aldol mechanism.
  Evidence for the pathway: by sequence model
